regulator of DNA class I crossover intermediates 1
KEGG ortholog K27998
Symbol: REDIC1

## Functional classification
  KEGG Orthology (KO) > Brite Hierarchies > Protein families: genetic information processing > Chromosome and associated proteins
  Chromosome and associated proteins > Eukaryotic type > Meiosis-specific proteins > Others

## Genes in model organisms
  Homo sapiens (human): REDIC1
  Mus musculus (house mouse): Redic1
  Rattus norvegicus (rat): Redic1
  Danio rerio (zebrafish): redic1

## References
  Tu C et al. Loss-of-function variants in human C12orf40 cause male infertility by blocking meiotic progression. Cell Discov 9:87 (2023) doi:10.1038/s41421-023-00580-w
